Pathway figure: Recent advances of myotubularin-related (MTMR) protein family in cardiovascular diseases
Paper: Recent advances of myotubularin-related (MTMR) protein family in cardiovascular diseases. Jia Wang, et al. Front Cardiovasc Med. 2024;11(NA). PMC10961392, F2
Possible Homo sapiens genes, matched automatically to the figure's text: MTM1, MTMR3, MTMR4, MTMR6, MTMR7, MTMR9, RYR2, MTMR14, MTMR1, MTMR2, CGAS, CRH, MTMR8

Caption: MTMRs not only exert their regulatory effects in the cardiovascular system through the PI3K-AKT signaling pathway, but also participate in a series of cellular processes crucial for cardiovascular regulation, including autophagy, metabolism, and ion channels
